MNXR169931: reaction in the MetaNetX namespace

Reaction: (9Z,12Z)-octadecadienoate + H(+) + 1'-[1,2-di-(9Z,12Z-octadecadienoyl)-sn-glycero-3-phospho]-3'-[1-(9Z,12Z-octadecadienoyl)-sn-glycero-3-phospho]-glycerol = 1',3'-bis-[1,2-di-(9Z,12Z-octadecadienoyl)-sn-glycero-3-phospho]-glycerol + H2O
Mass and charge balanced.
Compounds:
- (9Z,12Z)-octadecadienoate (MNXM1108069; chebi:30245), C18H31O2, charge -1, SMILES CCCCC/C=C\C/C=C\CCCCCCCC(=O)[O-]
- H(+) (MNXM1; mnx:PROTON), H, charge 1, SMILES [H+]
- 1'-[1,2-di-(9Z,12Z-octadecadienoyl)-sn-glycero-3-phospho]-3'-[1-(9Z,12Z-octadecadienoyl)-sn-glycero-3-phospho]-glycerol (MNXM47066; chebi:83580), C63H110O16P2, charge -2, SMILES CCCCC/C=C\C/C=C\CCCCCCCC(=O)OC[C@@H](O)COP(=O)([O-])OCC(O)COP(=O)([O-])OC[C@@H](COC(=O)CCCCCCC/C=C\C/C=C\CCCCC)OC(=O)CCCCCCC/C=C\C/C=C\CCCCC
- 1',3'-bis-[1,2-di-(9Z,12Z-octadecadienoyl)-sn-glycero-3-phospho]-glycerol (MNXM47092; chebi:83581), C81H140O17P2, charge -2, SMILES CCCCC/C=C\C/C=C\CCCCCCCC(=O)OC[C@H](COP(=O)([O-])OCC(O)COP(=O)([O-])OC[C@@H](COC(=O)CCCCCCC/C=C\C/C=C\CCCCC)OC(=O)CCCCCCC/C=C\C/C=C\CCCCC)OC(=O)CCCCCCC/C=C\C/C=C\CCCCC
- H2O (WATER; mnx:WATER), H2O, charge 0, SMILES [H]O[H]

The same reaction in each source database:
- Rhea 52812: 1',3'-bis-[1,2-di-(9Z,12Z-octadecadienoyl)-sn-glycero-3-phospho]-glycerol + H2O = 1'-[1,2-di-(9Z,12Z-octadecadienoyl)-sn-glycero-3-phospho]-3'-[1-(9Z,12Z-octadecadienoyl)-sn-glycero-3-phospho]-glycerol + (9Z,12Z)-octadecadienoate + H(+)
